Reaction class: C1c-C1c:O1a+*-*+X:C6a+R-C6a+R
KEGG reaction class RC01005 (atom-type changes at the reaction centre, the different atoms and the matched atoms)

Substrate-product pairs
(S)-2-Haloacid / (R)-2-Hydroxyacid
(S)-2-Haloacid / (S)-2-Hydroxyacid
(R)-2-Hydroxyacid / (R)-2-Haloacid
(R)-2-Haloacid / (S)-2-Hydroxyacid

Reactions
(S)-2-Haloacid + H2O <=> (R)-2-Hydroxyacid + Halide (R03830)
(R)-2-Haloacid + H2O <=> (S)-2-Hydroxyacid + Halide (R07308)
(S)-2-Haloacid + H2O <=> (S)-2-Hydroxyacid + Halide (R07309)
(R)-2-Haloacid + H2O <=> (R)-2-Hydroxyacid + Halide (R07310)
